xylan degradation locus of Bacteroides xylanisolvens (PUL0553)

Experimentally studied polysaccharide utilization locus (dbCAN-PUL).
Substrate: xylan
Direction: degradation
Organism: Bacteroides xylanisolvens
Genome: FP929033.1, 3588797-3632016
Loci: BXY_29170-BXY_29370
Evidence: RT-PCR,  qPCR
PMID: 27142817
CAZyme families: CE6|CE1,GH10,GH115,GH3,GH31_4,GH43_10|CBM91,GH43_12|CBM91,GH43_29|CBM6,GH5_21,GH95,GH97
Paper: Xylan degradation by the human gut Bacteroides xylanisolvens XB1A(T) involves two distinct gene clusters that are linked at the transcriptional level. 27142817, BMC Genomics. 2016 May 4;17:326. doi: 10.1186/s12864-016-2680-8.

BACKGROUND: Plant cell wall (PCW) polysaccharides and especially xylans constitute an important part of human diet. Xylans are not degraded by human digestive enzymes in the upper digestive tract and therefore reach the colon where they are subjected to extensive degradation by some members of the symbiotic microbiota. Xylanolytic bacteria are the first degraders of these complex polysaccharides and they release breakdown products that can have beneficial effects on human health. In order to understand better how these bacteria metabolize xylans in the colon, this study was undertaken to investigate xylan breakdown by the prominent human gut symbiont Bacteroides xylanisolvens XB1A(T). RESULTS: Transcriptomic analyses of B. xylanisolvens XB1A(T) grown on insoluble oat-spelt xylan (OSX) at mid- and late-log phases highlighted genes in a polysaccharide utilization locus (PUL), hereafter called PUL 43, and genes in a fragmentary remnant of another PUL, hereafter referred to as rPUL 70, which were highly overexpressed on OSX relative to glucose. Proteomic analyses supported the up-regulation of several genes belonging to PUL 43 and showed the important over-production of a CBM4-containing GH10 endo-xylanase. We also show that PUL 43 is organized in two operons and that the knockout of the PUL 43 sensor/regulator HTCS gene blocked the growth of the mutant on insoluble OSX and soluble wheat arabinoxylan (WAX). The mutation not only repressed gene expression in the PUL 43 operons but also repressed gene expression in rPUL 70. CONCLUSION: This study shows that xylan degradation by B. xylanisolvens XB1A(T) is orchestrated by one PUL and one PUL remnant that are linked at the transcriptional level. Coupled to studies on other xylanolytic Bacteroides species, our data emphasize the importance of one peculiar CBM4-containing GH10 endo-xylanase in xylan breakdown and that this modular enzyme may be used as a functional marker of xylan degradation in the human gut. Our results also suggest that B. xylanisolvens XB1A(T) has specialized in the degradation of xylans of low complexity. This functional feature may provide a niche to all xylanolytic bacteria harboring similar PULs. Further functional and ecological studies on fibrolytic Bacteroides species are needed to better understand their role in dietary fiber degradation and their impact on intestinal health.

Genes in order:

BXY_29170, 1-1605 (+): CAZyme, GH43_10 + CBM91
BXY_29180, 1702-4287 (+): CAZyme, GH3
BXY_29190, 4488-4649 (+): hypothetical protein
BXY_29200, 4780-6447 (+): CAZyme, GH43_12 + CBM91
BXY_29210, 6473-8917 (+): CAZyme, GH31_4
BXY_29220, 8939-10915 (+): CAZyme, GH97
BXY_29230, 10935-12266 (+): CAZyme, GH43_29 + CBM6
BXY_29240, 12555-13913 (+): CAZyme, GH43_12 + CBM91
BXY_29250, 14034-17177 (+): transporter, TC 1.B.14.6.1
BXY_29260, 17192-19093 (+): SusD family.
BXY_29270, 19125-21935 (+): TonB-dependent Receptor Plug Domain.
BXY_29280, 21980-23737 (+): SusD family.
BXY_29290, 23776-24849 (+): Domain of unknown function (DUF1735).
BXY_29300, 24880-27144 (+): CAZyme, GH10
BXY_29310, 27224-27961 (+): hypothetical protein
BXY_29320, 28006-29964 (+): CAZyme, GH5_21
BXY_29330, 30089-31912 (+): CAZyme, CE6 + CE1
BXY_29340, 31920-33305 (+): CAZyme, GH43_29 + CBM6
BXY_29350, 33327-37346 (-): transcription factor, HTH_AraC,HTH_AraC,DBD-SUPERFAMILY + 0036286,DBD-SUPERFAMILY + 0035607
BXY_29360, 37505-39940 (-): CAZyme, GH95
BXY_29370, 40650-43220 (-): CAZyme, GH115
BXY_29380, 43213-43220 (-): hypothetical protein